A KEGG ortholog group

Pathways
- PI3K-Akt signaling pathway (map04151)
- Focal adhesion (map04510)
- ECM-receptor interaction (map04512)
- Integrin signaling (map04518)
- Regulation of actin cytoskeleton (map04810)
- Cytoskeleton in muscle cells (map04820)
- Human papillomavirus infection (map05165)
- Hypertrophic cardiomyopathy (map05410)
- Arrhythmogenic right ventricular cardiomyopathy (map05412)
- Dilated cardiomyopathy (map05414)

Functional classification
- KEGG Orthology (KO) > Brite Hierarchies > Protein families: signaling and cellular processes > Cell adhesion molecules
- Cell adhesion molecules > Integrins > Integrin alpha subunits

Name of this ortholog: integrin alpha 11
KEGG ortholog K06587
Symbol: ITGA11

Genes in model organisms
- Homo sapiens (human): ITGA11
- Mus musculus (house mouse): Itga11
- Rattus norvegicus (rat): Itga11
- Danio rerio (zebrafish): itga11a, itga11b

References
- Lehnert K et al. Cloning, sequence analysis, and chromosomal localization of the novel human integrin alpha11 subunit (ITGA11). Genomics 60:179-87 (1999) doi:10.1006/geno.1999.5909
- Lu N et al. The human alpha11 integrin promoter drives fibroblast-restricted expression in vivo and is regulated by TGF-beta1 in a Smad- and Sp1-dependent manner. Matrix Biol 29:166-76 (2010) doi:10.1016/j.matbio.2009.11.003
